Pathway: lipoprotein biosynthesis (diacylglyceryl transfer)
Organism: Staphylococcus aureus (strain Mu50 / ATCC 700699)

Class: Protein modification

Member: Phosphatidylglycerol--prolipoprotein diacylglyceryl transferase, gene lgt (SAV0761), UniProt P60961, EC 2.5.1.145
  L-cysteinyl-[prolipoprotein] + a 1,2-diacyl-sn-glycero-3-phospho-(1'-sn-glycerol) = an S-1,2-diacyl-sn-glyceryl-L-cysteinyl-[prolipoprotein] + sn-glycerol 1-phosphate + H(+) [RHEA:56712]
  Location: Cell membrane; Multi-pass membrane protein
  Evidence for the pathway: by sequence model
